TOG1 (SGD:S000000986)
GO-CAM causal activity model. Organism: Saccharomyces cerevisiae S288C.

Annotated activities:
- TOG1 acts in positive regulation of transcription by RNA polymerase II [PMID 24998441]
- TOG1 has sequence-specific DNA binding [PMID 19111667]
- TOG1 has zinc ion binding [PMID 30358795]
Other statements:
- TOG1 (located in nucleus) [PMID 26928762]